MNXR167135: gibberellin A9 O-methyltransferase

Reaction: S-adenosyl-L-homocysteine + O-methyl gibberellin A3 = S-adenosyl-L-methionine + gibberellin A3
Mass and charge balanced.
Compounds:
- S-adenosyl-L-homocysteine (MNXM1102167; chebi:57856), C14H20N6O5S, charge 0, SMILES NC1=NC=NC2=C1N=CN2[C@@H]1O[C@H](CSCC[C@H]([NH3+])C(=O)[O-])[C@@H](O)[C@H]1O
- O-methyl gibberellin A3 (MNXM147242; chebi:73253), C20H24O6, charge 0, SMILES C=C1C[C@]23C[C@@]1(O)CC[C@H]2[C@@]12C=C[C@H](O)[C@@](C)(C(=O)O1)[C@H]2[C@@H]3C(=O)OC
- S-adenosyl-L-methionine (MNXM1363767; chebi:59789), C15H23N6O5S, charge 1, SMILES C[S+](CC[C@H]([NH3+])C(=O)[O-])C[C@H]1O[C@@H](N2C=NC3=C2N=CN=C3N)[C@H](O)[C@@H]1O
- gibberellin A3 (MNXM1364189; chebi:58590), C19H21O6, charge -1, SMILES C=C1C[C@]23C[C@@]1(O)CC[C@H]2[C@@]12C=C[C@H](O)[C@@](C)(C(=O)O1)[C@H]2[C@@H]3C(=O)[O-]
EC numbers: 2.1.1.275 (gibberellin A9 O-methyltransferase); 2.1.1.276 (gibberellin A4 carboxyl methyltransferase)

The same reaction in each source database:
- Rhea 36115: gibberellin A3 + S-adenosyl-L-methionine = O-methyl gibberellin A3 + S-adenosyl-L-homocysteine
